Compound: Salicifoline
KEGG compound C17063

Properties:
- Formula: C12H20NO2
- Exact mass: 210.1494
- Mol weight: 210.2927

Cross-references:
- CAS: 6882-07-1
- PubChem: 96023541
- ChEBI: 80899
- NIKKAJI: J511.955C
